GHRL (ghrelin/obestatin prepropeptide)
Signalling relations curated in SPIKE. Organism: Homo sapiens.

Member of: Rhodopsin-beta (family)